Bcl6b (B cell CLL/lymphoma 6, member B)
Mus musculus, TRRUST v2

Content: regulatory links found by sentence-based text mining and checked by hand

Targets, direction not stated (1):
- Rbpj (recombination signal binding protein for immunoglobulin kappa J region): PMID 22279058
